Nr1h3, nuclear receptor subfamily 1, group H, member 3 (Rattus norvegicus)

Lipid-related gene in the LIPID MAPS Proteome Database (LMP012662). Gene ID 58852. UniProt Q5I035.

Synonyms: LXRalpha;
Map Location: 3q24
Summary: orphan receptor; involved in the stimulation of CYP7A1 transcription [RGD, Feb 2006]
Similarity: Belongs to the nuclear hormone receptor family
Similarity: Contains nuclear receptor DNA-binding domain
KEGG pathways: Hepatitis C; Non-alcoholic fatty liver disease (NAFLD); PPAR signaling pathway
Reactome pathways: Gene Expression; Generic Transcription Pathway; Nuclear Receptor transcription pathway
GO function: ligand-activated sequence-specific DNA binding RNA polymerase II transcription factor activity (IEA); RNA polymerase II core promoter proximal region sequence-specific DNA binding (IEA); RNA polymerase II core promoter proximal region sequence-specific DNA binding transcription factor activity involved in positive regulation of transcription (IEA); steroid hormone receptor activity (IEA); zinc ion binding (IEA)
GO process: cellular lipid metabolic process (IEA); cellular response to lipopolysaccharide (IEA); cholesterol homeostasis (IEA); negative regulation of cholesterol storage (IEA); negative regulation of inflammatory response (IEA); negative regulation of macrophage activation (IEA); negative regulation of pancreatic juice secretion (IEA); negative regulation of proteolysis (IEA); negative regulation of secretion of lysosomal enzymes (IEA); negative regulation of transcription from RNA polymerase II promoter (IEA); positive regulation of cholesterol efflux (IEA); regulation of cholesterol homeostasis (IEA); triglyceride homeostasis (IEA)
GO component: nucleus (IEA)
Domains: Liver X receptor; Nuclear hormone receptor, ligand-binding; Nuclear hormone receptor, ligand-binding, core; Steroid hormone receptor; Zinc finger, NHR/GATA-type; Zinc finger, nuclear hormone receptor-type